ERG28, Ergosterol biosynthetic protein 28-like protein (Arabidopsis thaliana)
============================================================

Lipid-related gene in the LIPID MAPS Proteome Database (LMP010178). Gene ID 837538. UniProt O80594.

Synonyms: homolog of yeast ergosterol28; T27I1.5; T27I1_5
Alternate names: Ergosterol biosynthetic protein 28-like protein
Similarity: Belongs to the ERG28 family. {ECO:0000305}.
Subcellular Location: Endoplasmic reticulum membrane {ECO:0000305}; Multi-pass membrane protein {ECO:0000305}.
GO process: sterol biosynthetic process (IEA)
GO component: endoplasmic reticulum (IEA); integral component of membrane (IEA)
Domains: Erg28